Automatic matches of the figure's words to Homo sapiens gene names (unchecked): SHH, AN, SMO, BRAP, HP, HHIP

Caption: Scheme showing the signaling elements and frequent deregulations in the Hh signaling network and potential cross-talk with the EGFR signaling pathway involved in the malignant behavior of cancer cells. The molecular events associated with the cellular processing of the SHH precursor into a biologically active form via autocatalytic cleavage and lipid modifications are illustrated. Autocrine and paracrine stimulation of the cancer cells by the monomeric and multimeric SHH molecules is also illustrated. The repressive effect of SUFU on the GLI activity is shown. Moreover, the frequent deregulations, including overexpression of the SHH ligand; inactivating mutations in HHIP, PTCH, or SUFU; or activating mutations in SMO coreceptor, which may contribute to cancer development, are also indicated. The potential stimulatory effect induced by the activation of EGFR pathway and oncogenic mutations in K-RASmut and B-RAFmut on the GLI transcriptional activity is indicated. The target gene products induced through the activation of Hh and EGFR signaling pathways are also described. Moreover, the stimulatory effect induced through the activation of TGF-β/TGF-βR/Smad3-Smad4 and Wnt/β-catenin on the GLI2 expression is illustrated. In addition, the potential inhibitory effect induced by diverse pharmacological agents, such as a mAb directed against SHH ligand, EGF, EGFR, and Wnt, selective inhibitors of SMO (cyclopamine, KAAD-cyclopamine, IPI-269609, or GDC-0449), EGFR tyrosine kinase activity (gefitinib and erlotinib), TGF-β type I activin receptor-like kinase, and ALK5 (SB431542) are also indicated. COX2, cyclooxygenase 2; CXCR4, CXC chemokine receptor 4; FOXM1, forkhead box M1 transcription factor; MMP, matrix metalloproteinase; VEGF, vascular endothelial growth factor.
Paper: Frequent Deregulations in the Hedgehog Signaling Network and Cross-Talks with the Epidermal Growth Factor Receptor Pathway Involved in Cancer Progression and Targeted Therapies. Murielle Mimeault, et al. Pharmacol Rev. 2010 Sep;62(3):497-524. PMC2964899, F6
Pathway figure: Scheme showing the signaling elements and frequent deregulations in the Hh signaling network and potential cross-talk with the EGFR signaling pathway involved in the malignant behavior of cancer cells
